Causal activity model. Organism: Mus musculus.

1. activity of Ccdc159 [mutant phenotype: PMID 38236177]
   occurs in: testis [PMID 38236177]
   is causally upstream of or within gene expression [mutant phenotype: PMID 38236177]
2. activity of Ccdc159 [direct assay: PMID 38236177]
   occurs in: sperm head-tail coupling apparatus [PMID 38236177]
3. activity of Ccdc159 [mutant phenotype: PMID 38236177]
   is causally upstream of or within spermatogenesis [mutant phenotype: PMID 38236177]
4. activity of Ccdc159 [mutant phenotype: PMID 38236177]
   is causally upstream of or within sperm flagellum assembly [mutant phenotype: PMID 38236177]
5. activity of Ccdc159 [mutant phenotype: PMID 38236177]
   is causally upstream of or within single fertilization [mutant phenotype: PMID 38236177]
6. activity of Ccdc159 [mutant phenotype: PMID 38236177]
   is causally upstream of or within regulation of phosphatase activity [mutant phenotype: PMID 38236177]
7. protein binding, enabled by Ccdc159 [physical interaction: PMID 38236177]
8. protein binding, enabled by Dkkl1 [physical interaction: PMID 38236177]
9. protein binding, enabled by H2al2a [physical interaction: PMID 38236177]
10. protein binding, enabled by Psmb1 [physical interaction: PMID 38236177]
11. protein binding, enabled by Ubb [physical interaction: PMID 38236177]
12. protein binding, enabled by Ggnbp1 [physical interaction: PMID 38236177]
13. protein binding, enabled by Osbp2 [physical interaction: PMID 38236177]
14. protein binding, enabled by 1700012B07Rik [physical interaction: PMID 38236177]
15. protein binding, enabled by Znrf4 [physical interaction: PMID 38236177]
16. protein binding, enabled by Arl6ip6 [physical interaction: PMID 38236177]
17. protein binding, enabled by Dynlt2a1 [physical interaction: PMID 38236177]

Gene products: 1700012B07Rik, Arl6ip6, Ccdc159, Dkkl1, Dynlt2a1, Ggnbp1, H2al2a, Osbp2, Psmb1, Ubb, Znrf4

Model: Ccdc159, DKKL1, H2AL2A, PSMB1, UBB, GGNBP1, OSBP2, 1700012B07Rik, ZNRF4, ARL6IP6, DYNLT2A1 mouse PMID:38236177